MNXR152412: N-acetylglucosaminyldiphosphoundecaprenol glucosyltransferase

Reaction: UDP + beta-D-Glucosyl-1,4-N-acetyl-D-glucosaminyldiphosphoundecaprenol = N-Acetyl-D-glucosaminyldiphosphoundecaprenol + UDP-D-glucose
Not balanced or not checked.
EC numbers: 2.4.1.188 (N-acetylglucosaminyldiphosphoundecaprenol glucosyltransferase)

The same reaction in each source database:
- KEGG R06062: UDP-D-glucose + N-Acetyl-D-glucosaminyldiphosphoundecaprenol <=> UDP + beta-D-Glucosyl-1,4-N-acetyl-D-glucosaminyldiphosphoundecaprenol
